Organism: Pseudomonas aeruginosa PAO1
Location: Cytoplasmic
General function: iron ion transport
Specific function: heme binding

Gene Ontology
Function: heme binding
Process: iron ion transport

Protein: PhuS (phuS, PA4709); also called phuS